YBR085C-A (SGD:S000007522)
Organism: Saccharomyces cerevisiae S288C
Type: Gene Ontology causal activity model

Annotated activities:
- YBR085C-A has no recorded biological process [no data found: GO_REF:0000015]
- YBR085C-A has no recorded molecular function [no data found: GO_REF:0000015]
Other statements:
- YBR085C-A (located in cytoplasm) [high throughput direct assay: PMID 14562095]
- YBR085C-A (located in nucleus) [high throughput direct assay: PMID 14562095]